AP3D1 (adaptor-related protein complex 3, delta 1 subunit)
Signalling relations curated in SPIKE. Organism: Homo sapiens.

- Interacts with: ARF1 (IP) [PMID 16189514]; ARF6 (IP) [PMID 16189514]